Organism: Homo sapiens
Assembly: Heterodimer

Components:
- CLOCK (Circadian locomoter output cycles protein kaput, UniProt O15516), 1 copy
- BMAL2 (Basic helix-loop-helix ARNT-like protein 2, UniProt Q8WYA1), 1 copy

Reactome: R-HSA-879827
Evidence: biological system reconstruction evidence based on paralogy evidence used in manual assertion (ECO:0005546)
References: PMID 23887727

Complex: CLOCK-BMAL2 transcription complex
Complex Portal accession: CPX-3230
Also called: BMAL2/CLOCK complex

Transcription factor complex which interacts with E-box regulatory elements in target genes, including Period (Per1, Per2, Per3) and Cryptochrome (Cry1, Cry2), to activate their transcription during the daytime. The CRY-PER complexes (CPX-3219, CPX-3220, CPX-3221, CPX-3222, CPX-3223, CPX-3224) then inhibit CLOCK-BMAL2-driven transcription in a negative feedback loop to generate circadian rhythms.

Gene Ontology: DNA-binding transcription factor activity, RNA polymerase II-specific (GO:0000981); positive regulation of circadian rhythm (GO:0042753); E-box binding (GO:0070888); nucleus (GO:0005634); circadian regulation of gene expression (GO:0032922); CLOCK-BMAL transcription complex (GO:1990513); positive regulation of transcription, DNA-templated (GO:0045893)